Organism: Trichlorobacter lovleyi (strain ATCC BAA-1151 / DSM 17278 / SZ) (Geobacter lovleyi)

Sub-pathway: L-seryl-tRNA(Sec) from L-serine and tRNA(Sec)
Step 1 of 1: Serine--tRNA ligase, gene serS (Glov_3236), UniProt B3EAQ9, EC 6.1.1.11
  tRNA(Ser) + L-serine + ATP = L-seryl-tRNA(Ser) + AMP + diphosphate + H(+) [RHEA:12292]
  tRNA(Sec) + L-serine + ATP = L-seryl-tRNA(Sec) + AMP + diphosphate + H(+) [RHEA:42580]
  Location: Cytoplasm
  Evidence for the pathway: by sequence model

Pathway: selenocysteinyl-tRNA(Sec) biosynthesis (aminoacyl-trna biosynthesis) in Trichlorobacter lovleyi (strain ATCC BAA-1151 / DSM 17278 / SZ) (Geobacter lovleyi).
